Caption: Major Reactions of Peroxisomes and Routes of Transport to Cytosol and Mitochondria.Peroxisomes contain the enzymes that catalyze the β-oxidation of fatty acids to acetyl-CoA and three major enzymes of the glyoxylate cycle: CSY, isocitrate lyase (ICL), and malate synthase (MS). Although peroxisomes do contain MDH, it is believed that cytosolic MDH participates in the glyoxylate cycle. ACO is also located in the cytosol. In yeast, the major route for transport of the products of β-oxidation out of the peroxisome and into mitochondria is via a carnitine shuttle. Characterization of A BOUT DE SOUFFLE (BOU), an acylcarnitine carrier-like enzyme located in the Arabidopsis mitochondrial membrane, suggests that this pathway also operates in higher plants (). Pracharoenwattana et al. now show that TAG mobilization and transport of the products of fatty acid β-oxidation out of the peroxisome require CSY activity, suggesting that citrate export is the major exit route. Glyoxylate cycle reactions are marked with red arrows.
Paper: Peroxisomal Citrate Synthase Provides Exit Route from Fatty Acid Metabolism in Oilseeds. Nancy A. Eckardt. Plant Cell. 2005 Jul;17(7):1863-1865. PMC1167536, F1
Pathway figure: Peroxisomal Citrate Synthase Provides Exit Route from Fatty Acid Metabolism in Oilseeds
